Protein: PTOV1 (PTOV1 extended AT-hook containing adaptor protein)
Species: Homo sapiens
Database: PhosphoSitePlus regulatory sites
UniProt: Q86YD1

Modified sites with a known effect (2):
- S36 phosphorylation: VRAVRSRsWPASPRG | function: protein stabilization; molecular association, regulation; intracellular localization | protein binding: 14-3-3 zeta (induced); HUWE1 (disrupted) | PMID 34654719
- S53 phosphorylation: PPRIRARsAPPMEGA | function: protein stabilization; molecular association, regulation; intracellular localization | protein binding: 14-3-3 zeta (induced); HUWE1 (disrupted) | PMID 34654719
